MNXR161739: Phospholipid: diacylglycerol acyltransferase (14:0/16:1(9Z)/16:1(9Z))

Reaction: 1,2-Diacyl-sn-glycerol(14:0/16:1(9Z)) + Phosphatidylethanolamine(14:0/16:1(9Z)) = Triacylglycerol (14:0/16:1(9Z)/16:1(9Z)) + 1-tetradecanoyl-sn-glycero-3-phosphoethanolamine
Not balanced or not checked.
Compounds:
- 1,2-Diacyl-sn-glycerol(14:0/16:1(9Z)) (MNXM1091499; biggM:12dgr1401619Z)
- Phosphatidylethanolamine(14:0/16:1(9Z)) (MNXM1093836; biggM:pe1401619Z)
- Triacylglycerol (14:0/16:1(9Z)/16:1(9Z)) (MNXM1094160; biggM:tag1401619Z1619Z)
- 1-tetradecanoyl-sn-glycero-3-phosphoethanolamine (MNXM1369092; chebi:84299), C19H40NO7P, charge 0, SMILES CCCCCCCCCCCCCC(=O)OC[C@@H](O)COP(=O)([O-])OCC[NH3+]

The same reaction in each source database:
- BiGG PLDAGAT_MYRS_HDE_HDE_PE_9_c (Phospholipid: diacylglycerol acyltransferase (14:0/16:1(9Z)/16:1(9Z))): 1-Acyl-sn-glycero-3-phosphoethanolamine (n-C14:0) + Triacylglycerol (14:0/16:1(9Z)/16:1(9Z)) = 1,2-Diacyl-sn-glycerol(14:0/16:1(9Z)) + Phosphatidylethanolamine(14:0/16:1(9Z))
